unm_ts206 (ZFIN:ZDB-GENE-070117-436)
Organism: Danio rerio
Type: Gene Ontology causal activity model

Annotated activities:
- ZDB-GENE-070117-436 acts causally upstream of or within regulation of heart contraction [PMID 9007249]